Relations of Homo sapiens SBK2 in Comparative Toxicogenomics Database, through Pathway Commons

SBK2 is affected by Arsenic [PMID 25304211, 36861143]; N(alpha)-methyl-L-tryptophan [PMID 31054353]; N-methyl-4-phenylpyridinium [PMID 24810058]; aristolochic acid A [PMID 33212167]; benzo[a]pyrene [PMID 27901495]; bisphenol A [PMID 28505145, 31601247]; cadmium atom [PMID 24376830]; ethylparaben [PMID 37690743]; sunitinib [PMID 31533062]; triclosan [PMID 30510588]; valproic acid [PMID 29154799].